The Uncharacterized Prokaryotic Protein of 8 - 11 TMS (UPP8-11) Family (TC 9.B.290)

Transporter Classification Database family. Class 9: Incompletely Characterized Transport Systems; subclass 9.B: Putative transport proteins.

The Uncharacterized Prokaryotic Protein of 8 - 11 TMS (UPP8-11) Family

This family consists of medium sized integral membrane proteins with 8 - 11 TMSs. The first 4 TMSs are of about equal size, but then they continue with (large - small TMSs)n. These proteins are from archaea and bacteria.